# serine/threonine-protein kinase PpkA
KEGG ortholog K11912
Symbol: ppkA
EC: 2.7.11.1

Pathways
Biofilm formation - Pseudomonas aeruginosa (map02025)
Bacterial secretion system (map03070)

Functional classification
KEGG Orthology (KO) > Brite Hierarchies > Protein families: metabolism > Protein kinases
KEGG Orthology (KO) > Brite Hierarchies > Protein families: signaling and cellular processes > Secretion system
Enzymes > 2. Transferases > 2.7  Transferring phosphorus-containing groups > 2.7.11  Protein-serine/threonine kinases > 2.7.11.1  non-specific serine/threonine protein kinase
Protein kinases > Serine/threonine kinases: Other > Bacterial family
Secretion system > Type VI secretion system > Imp/Vas secretion system related proteins

Genes in model organisms
Pseudomonas aeruginosa PAO1: ppkA

Cross-references
COG: COG0515

References
Filloux A et al. The bacterial type VI secretion machine: yet another player for protein transport across membranes. Microbiology 154:1570-83 (2008) doi:10.1099/mic.0.2008/016840-0
Coulthurst SJ. The Type VI secretion system - a widespread and versatile cell targeting system. Res Microbiol 164:640-54 (2013) doi:10.1016/j.resmic.2013.03.017
